beta-D-arabinofuranose (cpd23208) in ModelSEED biochemistry

formula C5H10O5, charge 0, mass 150.0; SMILES OC[C@H]1O[C@@H](O)[C@@H](O)[C@@H]1O; InChIKey HMFHBZSHGGEWLO-SQOUGZDYSA-N

Synonyms: beta-D-arabinose

MetaCyc CPD-12043

Formed in:
- H2O [inside] + ATP [inside] + beta-D-arabinofuranose [outside] => ADP [inside] + Phosphate [inside] + H+ [inside] + beta-D-arabinofuranose [inside] (rxn18389, EC 3.6.3.17)
Consumed in:
- NADP + beta-D-arabinofuranose <=> NADPH + H+ + D-Arabinono-1,4-lactone (rxn35583, EC 1.1.1.117)
- NAD + beta-D-arabinofuranose <=> NADH + H+ + D-Arabinono-1,4-lactone (rxn35584, EC 1.1.1.117)